Pathway figure: Diagram showing the possible mechanism involved in the difference between the angiotensin-converting enzyme (ACE) I/D polymorphisms affecting the generation of kinin peptide agonists for B2R and B1R in the downstream variation signaling effects
Paper: Different metabolic responses induced by long-term interdisciplinary therapy in obese adolescents related to ACE I/D polymorphism. Sandro S Almeida, et al. J Renin Angiotensin Aldosterone Syst. 2017 Apr-Jun;18(2):1470320317703451. PMC5843858, F4
Possible Homo sapiens genes, matched automatically to the figure's text: ACE, CPM, IRS1, MTOR

Caption: Diagram showing the possible mechanism involved in the difference between the angiotensin-converting enzyme (ACE) I/D polymorphisms affecting the generation of kinin peptide agonists for B2R and B1R in the downstream variation signaling effects. (a) Schematic representation of II/ID genotypes that presented lower ACE concentration, which leads to a decrease of bradykinin degradation and consequently an increase of downstream signaling effects via B2 and B1 receptors. (b) Molecular signaling pathway via B2 and B1 receptor affected by the higher concentration of ACE in DD subjects, which increase the bradykinin degradation consequently reducing the downstream signaling. The pathways highlighted in black in each genotype are supposed to be the more active. BK-(1-5), FFA: fat-free acid; CPN: soluble plasma carboxypeptidase N; CPM: membrane-bound carboxypeptidase M; IR: insulin receptor; B2R: bradykinin B2 receptor; B1R: bradykinin B1 receptor; P: phosphate; IRS1: insulin receptor substrate 1; PI3K: phosphoinositide 3-kinase; AKT: protein kinase B; mTOR: mechanistic target of rapamycin; GLUT4: MAP kinase: mitogen activated protein kinases; iNOS: inducible nitric oxide synthases; l-Arg: l-arginine; NO: oxide nitric; ROS: reactive oxygen species. We have provided references to the boxes of each of the pathways shown.
